CDC42BPG (Homo sapiens): relations recorded in Comparative Toxicogenomics Database
Pathway Commons computed the links between genes from records about chemicals. Many just mean that two genes share a chemical or a treatment in the cited papers.

CDC42BPG has its expression controlled by TGFB1 [PMID 30165855].
CDC42BPG is affected by 17beta-estradiol [PMID 30165855]; FR900359 [PMID 37730182]; Lasiocarpine [PMID 32234424]; aflatoxin B1 [PMID 30157460]; aristolochic acid A [PMID 33212167]; benzo[a]pyrene [PMID 19770486, 21715664, 27901495, 32234424]; caffeine [PMID 35688186]; cisplatin [PMID 25270620, 27392435]; ethylparaben [PMID 37690743]; paracetamol [PMID 22230336]; propanal [PMID 26079696]; sulforaphane [PMID 31838189]; sunitinib [PMID 31533062]; tris(2-butoxyethyl) phosphate [PMID 29024780]; urethane [PMID 28818685]; valproic acid [PMID 29154799].